SMC2 (SGD:S000001927)
Organism: Saccharomyces cerevisiae S288C
Type: Gene Ontology causal activity model

Annotated activities:
- SMC2 has ATP binding [direct assay: PMID 9727028]
- SMC2 has DNA secondary structure binding [direct assay: PMID 9727028]
- SMC2 has chromatin binding [direct assay: PMID 16055730]
- SMC2 has double-stranded DNA binding [direct assay: PMID 9727028]
- SMC2 has minor groove of adenine-thymine-rich DNA binding [direct assay: PMID 9727028]
- SMC2 acts in tRNA gene clustering [mutant phenotype: PMID 18708579]
- SMC2 acts in mitotic sister chromatid segregation [mutant phenotype: PMID 10811823]
- SMC2 acts in rDNA chromatin condensation [mutant phenotype: PMID 10811823]
- SMC2 acts in negative regulation of meiotic DNA double-strand break formation [mutant phenotype: PMID 25103240]
- SMC2 acts in mitotic chromosome condensation [mutant phenotype: PMID 10811823]
Other statements:
- SMC2 (contributes to ATP hydrolysis activity) [direct assay: PMID 12719426]
- SMC2 (located in mitochondrion) [high throughput direct assay: PMID 14576278]
- SMC2 (part of condensin complex) [direct assay: PMID 10811823]